PRL (prolactin)
Ovis aries, PhosphoSitePlus regulatory sites

Protein type: Cytokine; Motility/polarity/chemotaxis; Secreted; Secreted, signal peptide
UniProt: P01240

Modified sites with a known effect (1):
- S181 phosphorylation: TEPYPVWsGLPSLQT | domain Hormone_1 | function: activity, induced | note: improved thermoregulation and UCP1 function | PMID 15684343
